Target family: CDK8 subfamily
Class: enzyme

Members:
- cyclin dependent kinase 8: CDK8 (cyclin dependent kinase 8)
- cyclin dependent kinase 19: CDK19 (cyclin dependent kinase 19)